Organism: Escherichia coli K-12

Transport:
L-Aspartic acid: Periplasmic Space => Cytosol; transporter in Inner Membrane

Function:
Involved in secondary active sulfate transmembrane transporter activity. Possible sulfate transporter.

Enzyme or complex: C4 dicarboxylate / C4 monocarboxylate transporter DauA (Putative sulfate transporter ychM, ychM, UniProt P0AFR2)